Organism: Arabidopsis thaliana
Source: PlantGSEA

Genes (15):
ABCI8 AT1G21140 AT2G41840 AT3G43670 AT3G49160 AT5G54040 CBL1 EBF2 FER1 FER4 HEMA1 NIR1 SAPX SIR UPM1

Significant down-regulation in ZONE4 of longitudinal  in response to iron-deprivation (Table S2 PubmedID:18436742)

Gene list: DINNENY_ZONE4_FE-DEPRIVATION_DN
Little is known about the way developmental cues affect how cells interpret their environment. We characterized the transcriptional response to high salinity of different cell layers and developmental stages of the Arabidopsis root and found that transcriptional responses are highly constrained by developmental parameters. These transcriptional changes lead to the differential regulation of specific biological functions in subsets of cell layers, several of which correspond to observable physiological changes. We showed that known stress pathways primarily control semiubiquitous responses and used mutants that disrupt epidermal patterning to reveal cell-layer¨Cspecific and inter¨Ccell-layer effects. By performing a similar analysis using iron deprivation, we identified common cell-type¨Cspecific stress responses and revealed the crucial role the environment plays in defining the transcriptional outcome of cell-fate decisions
Authors: Liming Lai and Xijin Ge
Collection: Literature
